enabled by YHR078W Scer
Organism: Saccharomyces cerevisiae S288C
Type: Gene Ontology causal activity model

Activities:
1. activity of YHR078W [no data found: GO_REF:0000015]
   occurs in: cellular_component [GO_REF:0000015]
   part of: biological_process [GO_REF:0000015]

Gene products: YHR078W